A biosynthetic gene cluster
Organism: Micromonospora echinospora (NCBI taxon 1877)
Biosynthetic class: PKS
Locus: AF497482.1
Annotation: completeness unknown, quality questionable.

Genes, in cluster order
calU1 (AAM94759.1; 290 aa, + strand): CalU1
calU2 (AAM94760.1; 315 aa, + strand): CalU2
calU3 (AAM94761.1; 353 aa, + strand): CalU3
calU4 (AAM94762.1; 264 aa, + strand): CalU4
calE1 (AAM94763.1; 441 aa, + strand): CalE1. predicted role: biosynthetic, additional; domains PF04055
calU5 (AAM94764.1; 298 aa, + strand): CalU5
calT1 (AAM94765.1; 529 aa, - strand): CalT1. predicted role: transport
calR1 (AAM94766.1; 206 aa, - strand): CalR1. predicted role: regulatory
calU6 (AAM94767.1; 311 aa, + strand): CalU6
calS1 (AAM94768.1; 190 aa, - strand): CalS1. predicted role: biosynthetic, additional; domains dTDP_sugar_isom
calS2 (AAM94769.1; 307 aa, + strand): CalS2. predicted role: biosynthetic, additional; domain order NAD_binding_4
calS3 (AAM94770.1; 343 aa, + strand): CalS3. predicted role: biosynthetic, additional; domain order NAD_binding_4
calU7 (AAM94771.1; 109 aa, - strand): CalU7
calS4 (AAM94772.1; 384 aa, + strand): CalS4. predicted role: biosynthetic, additional; domain order Aminotran_5
calE2 (AAM94773.1; 304 aa, + strand): CalE2
calS5 (AAM94774.1; 354 aa, - strand): CalS5
calU8 (AAM94775.1; 237 aa, + strand): CalU8. predicted role: regulatory
calS6 (AAM94776.1; 260 aa, - strand): CalS6
calR2 (AAM94777.1; 621 aa, + strand): CalR2. predicted role: regulatory
calE3 (AAM94778.1; 297 aa, + strand): CalE3
calU9 (AAM94779.1; 211 aa, + strand): CalU9
calR3 (AAM94780.1; 467 aa, + strand): CalR3
calT2 (AAM94781.1; 512 aa, - strand): CalT2. predicted role: transport
calR4 (AAM94782.1; 797 aa, - strand): CalR4. predicted role: other
calU10 (AAM94783.1; 400 aa, - strand): CalU10
calR5 (AAM94784.1; 458 aa, - strand): CalR5
calR6 (AAM94785.1; 507 aa, - strand): CalR6
calE4 (AAM94786.1; 402 aa, - strand): CalE4. predicted role: biosynthetic, additional; domain order Aminotran_5
calU11 (AAM94787.1; 272 aa, - strand): CalU11
calE5 (AAM94788.1; 294 aa, - strand): CalE5. predicted role: biosynthetic, additional; domain order oMT
calS7 (AAM94789.1; 297 aa, - strand): CalS7. predicted role: biosynthetic, additional; domains NTP_transf_3
calU12 (AAM94790.1; 220 aa, + strand): CalU12
calU13 (AAM94791.1; 219 aa, - strand): CalU13
calE6 (AAM94792.1; 381 aa, - strand): CalE6. predicted role: biosynthetic, additional; domain order Aminotran_5
calE7 (AAM94793.1; 148 aa, - strand): CalE7
calE8 (AAM94794.1; 1919 aa, - strand): CalE8. predicted role: biosynthetic; domain order PKS_KS(Enediyne-KS) - PKS_AT - PKS_KR - PKS_DH
calT3 (AAM94795.1; 321 aa, - strand): CalT3
calU14 (AAM70329.1; 651 aa, - strand): CalU14
calU15 (AAM70330.1; 322 aa, - strand): CalU15
calR7 (AAM70331.1; 280 aa, + strand): CalR7. predicted role: regulatory
calS8 (AAM70332.1; 453 aa, + strand): CalS8. predicted role: biosynthetic, additional
calS9 (AAM70333.1; 329 aa, + strand): CalS9. predicted role: biosynthetic, additional; domain order NAD_binding_4
calS10 (AAM70334.1; 245 aa, - strand): CalS10. predicted role: biosynthetic, additional
calR8 (AAM70335.1; 130 aa, + strand): CalR8. predicted role: regulatory
calG1 (AAM70336.1; 392 aa, - strand): CalG1. predicted role: biosynthetic; domains MGT
calS11 (AAM70337.1; 257 aa, + strand): CalS11
calC (AAM70338.1; 181 aa, + strand): CalC
calU16 (AAM70339.1; 182 aa, + strand): CalU16
calT4 (AAM70340.1; 280 aa, - strand): CalT4. predicted role: transport
calT5 (AAM70341.1; 328 aa, - strand): CalT5. predicted role: transport
calT6 (AAM70342.1; 568 aa, - strand): CalT6. predicted role: transport
calO1 (AAM70343.1; 345 aa, - strand): CalO1. predicted role: biosynthetic, additional
calE9 (AAM94796.1; 428 aa, + strand): CalE9. predicted role: biosynthetic, additional; domain order Aminotran_5
IS (AAM70345.1; 402 aa, - strand): IS. predicted role: other
calT7 (AAM70346.1; 560 aa, + strand): CalT7. predicted role: transport
calR9 (AAM70347.1; 415 aa, + strand): CalR9
calG2 (AAM70348.1; 397 aa, - strand): CalG2. predicted role: biosynthetic; domains MGT
calS12 (AAM70349.1; 330 aa, - strand): CalS12. predicted role: biosynthetic, additional
calS13 (AAM94797.1; 376 aa, + strand): CalS13. predicted role: biosynthetic, additional; domains DegT_DnrJ_EryC1
calG3 (AAM94798.1; 376 aa, + strand): CalG3. predicted role: biosynthetic; domains MGT
calO2 (AAM94799.1; 397 aa, + strand): CalO2. predicted role: biosynthetic, additional; domains p450
calO3 (AAM70353.1; 420 aa, + strand): CalO3. predicted role: biosynthetic, additional; domains DAO, Trp_halogenase
calO4 (AAM70354.1; 344 aa, + strand): CalO4. predicted role: biosynthetic; domains ksIII
calO5 (AAM70355.1; 1271 aa, + strand): CalO5. predicted role: biosynthetic; domain order PKS_KS(Modular-KS) - PKS_AT - PKS_DH - PKS_PP
calO6 (AAM70356.1; 356 aa, + strand): CalO6. predicted role: biosynthetic, additional
calU17 (AAM70357.1; 316 aa, + strand): CalU17. predicted role: other
calU18 (AAM70358.1; 88 aa, + strand): CalU18
calS14 (AAM70359.1; 476 aa, + strand): CalS14
calE10 (AAM94800.1; 394 aa, + strand): CalE10. predicted role: biosynthetic, additional; domains p450
calU19 (AAM70361.1; 232 aa, - strand): CalU19. domain order Polyketide_cyc2
calU20 (AAM70362.1; 183 aa, - strand): CalU20
calU21 (AAM70363.1; 197 aa, - strand): CalU21
calU22 (AAM94801.1; 500 aa, - strand): CalU22. predicted role: biosynthetic, additional; domains PF04055
calG4 (AAM70365.1; 401 aa, - strand): CalG4. predicted role: biosynthetic; domains MGT

References: PMID 12183629, doi:10.1126/science.1072105, doi:10.1002/prot.22131, doi:10.1002/cbic.201402119

This cluster makes calicheamicin (MIBiG BGC0000033).

Compounds
calicheamicin: C55H74IN3O21S4, 1367.2742 Da; SMILES CCN[C@H]1CO[C@H](C[C@@H]1OC)O[C@@H]2[C@H]([C@@H]([C@H](OC2O[C@H]3C#C/C=C\C#C[C@]\4(CC(=O)C(=C3/C4=C\CSSSC)NC(=O)OC)O)C)NO[C@H]5C[C@@H]([C@@H]([C@H](O5)C)SC(=O)C6=C(C(=C(C(=C6OC)OC)O[C@H]7[C@@H]([C@@H]([C@H]([C@@H](O7)C)O)OC)O)I)C)O)O; bioactivity: antibacterial, antifungal, cytotoxic; structure evidence: NMR [doi:10.1126/science.1072105, doi:10.1002/prot.22131, doi:10.1002/cbic.201402119]; database ids pubchem:6438329